MNXR149504: R06328

Reaction: gibberellin A12 aldehyde (MNXM525869) = gibberellin A53 aldehyde (MNXM7377)
Not balanced or not checked.
Compounds:
- gibberellin A12 aldehyde (MNXM525869; chebi:57432), C20H27O3, charge -1, SMILES C=C1C[C@]23C[C@H]1CC[C@H]2[C@]1(C)CCC[C@@](C)(C(=O)[O-])[C@H]1[C@@H]3C=O
- gibberellin A53 aldehyde (MNXM7377; chebi:29601), C20H28O4, charge 0, SMILES C=C1C[C@]23C[C@@]1(O)CC[C@H]2[C@]1(C)CCC[C@@](C)(C(=O)O)[C@H]1[C@@H]3C=O

The same reaction in each source database:
- ModelSEED rxn04201 (R06328): Gibberellin A12 aldehyde = Gibberellin A53 aldehyde
